Organism: Arabidopsis thaliana
Category: Metabolite Pathway / Metabolic

## Description
Vitamin B6 is a water-soluble vitamin essential for all living organisms. It is an important cofactor for enzymatic reactions in over one hundred different cellular reactions and processes. Vitamin B6 exists in different natural forms called vitamers, which are produced by plants, bacteria, and fungi, but not by animals and humans. These vitamers include: pyridoxal (PL), pyridoxine (PN) and pyridoxamine (PM) and their phosphorylated vitamers, PLP, PNP and PMP respectively. Vitamin B6 metabolic pathway was mainly characterized in E. coli, however most organisms, including plants, utilize an alternate pathway. In plants, the various vitamers can be produced via different specific pathways. In A. thaliana, this biosynthetic pathway involves few subpathways, which include: glycolysis, pentose phosphate pathway (PPP), and glyoxylate and dicarboxylate metabolism. Glyceraldehyde 3-phosphate produced by glycolysis and ribulose 5-phosphate produced by PPP are synthesized to pyridoxal 5-phosphate by a synthase. Pyridoxal 5-phosphate is then dephosphorylated to pyridoxal. Pyridoxal, a form of vitamin B6, could act as a precursor for butanoate metabolsim. Moreover, from PPP, 2-Oxo-3-hydroxy-4-phosphobutanoate is produced, this is synthesized to O-phospho-4-hydroxy-L-threonine and then to 4-hydroxy-L-threonine. Pyridoxine could also be produced after a multistep reaction from 4-hydroxy-L-threonine, which is then synthesized to pyridoxal. Glycoaldehyde produced from glyoxylate and dicarboxylate metabolism is converted to pyridoxine. Pyridoxine could also undergo phosphorylation where it is converted to pyridoxine phosphate which is then synthesized to pyridoxal 5-phosphate where the later is dephosphorylated to pyridoxal. Pyridoxal could also be synthesized to pyridoxamine, this that is phosphorylated to pyridoxamin 5-phosphate, which is then synthesized to pyridoxal 5-phosphate.

## Steps
1. Pyridoxine + Phosphate => Water + Pyridoxine 5'-phosphate; catalysed by Inorganic pyrophosphatase 2 (PEPC1)
2. Oxygen + Pyridoxine 5'-phosphate => Hydrogen peroxide + Pyridoxal 5'-phosphate; catalysed by Pyridoxine/pyridoxamine 5'-phosphate oxidase 1, chloroplastic (PPOX); in Chloroplast
3. Water + Pyridoxal 5'-phosphate => Pyridoxal + Phosphate; catalysed by Inorganic pyrophosphatase 2 (PEPC1)
4. Pyridoxal + Adenosine triphosphate => Pyridoxal 5'-phosphate + Adenosine diphosphate; catalysed by Pyridoxal kinase (SOS4); in Cytoplasm
5. Water + O-Phospho-4-hydroxy-L-threonine => Phosphate + 4-Hydroxy-L-threonine; catalysed by Threonine synthase 2 (AT1G72810); EC 4.2.3.1; in Chloroplast
6. Oxygen + Water + Pyridoxamine => Pyridoxal + Ammonia + Hydrogen; catalysed by Pyridoxine/pyridoxamine 5'-phosphate oxidase 1, chloroplastic (PPOX); in Chloroplast
7. Pyridoxine + Oxygen <=> Pyridoxal + Hydrogen peroxide; catalysed by Pyridoxine/pyridoxamine 5'-phosphate oxidase 1, chloroplastic (PPOX); EC 1.4.3.5; in Chloroplast
8. Phosphate + Pyridoxamine => Water + Pyridoxamine 5'-phosphate; catalysed by Inorganic pyrophosphatase 2 (PEPC1); EC 3.1.3.74
9. Oxygen + Water + Pyridoxamine 5'-phosphate => Ammonia + Hydrogen peroxide + Pyridoxal 5'-phosphate; catalysed by Pyridoxine/pyridoxamine 5'-phosphate oxidase 1, chloroplastic (PPOX); EC 1.4.3.5; in Chloroplast
10. Adenosine triphosphate + Pyridoxamine => Pyridoxamine 5'-phosphate + Adenosine diphosphate; catalysed by Pyridoxal kinase (SOS4); EC 2.7.1.35; in Cytoplasm
11. Pyridoxine + Adenosine triphosphate => Pyridoxine 5'-phosphate + Adenosine diphosphate; catalysed by Pyridoxal kinase (SOS4); in Cytoplasm
12. O-Phospho-4-hydroxy-L-threonine + Oxoglutaric acid => 2-Oxo-3-hydroxy-4-phosphobutanoic acid + L-Glutamic acid; catalysed by Phosphoserine aminotransferase 1, chloroplastic (PSAT); EC 2.6.1.52; in Chloroplast
13. D-Glyceraldehyde 3-phosphate + L-Glutamine + D-Ribulose 5-phosphate => 3 Water + Pyridoxal 5'-phosphate + L-Glutamic acid + Phosphate; catalysed by Pyridoxal 5'-phosphate synthase subunit PDX1.1 (PDX1.1); EC 4.3.3.6; in Cytoplasm

## Linked pathways
Glyoxylate and dicarboxylate metabolism via Pyridoxine; Glycolysis via D-Glyceraldehyde 3-phosphate; Pentose phosphate pathway via 2-Oxo-3-hydroxy-4-phosphobutanoic acid; Pentose phosphate pathway via D-Ribulose 5-phosphate

## Proteins
Phosphoserine aminotransferase 1, chloroplastic (PSAT, Q96255); Inorganic pyrophosphatase 2 (PEPC1, Q9FZ62); Pyridoxal kinase (SOS4, Q8W1X2); Threonine synthase 2 (AT1G72810, Q9SSP5); Pyridoxal 5'-phosphate synthase subunit PDX1.1 (PDX1.1, O80448); Pyridoxine/pyridoxamine 5'-phosphate oxidase 1, chloroplastic (PPOX, Q9LTX3)

## Metabolites
2-Oxo-3-hydroxy-4-phosphobutanoic acid; 4-Hydroxy-L-threonine; Adenosine diphosphate; Adenosine triphosphate; Ammonia; D-Glyceraldehyde 3-phosphate; D-Ribulose 5-phosphate; Hydrogen; Hydrogen peroxide; L-Glutamic acid; L-Glutamine; O-Phospho-4-hydroxy-L-threonine; Oxoglutaric acid; Oxygen; Phosphate; Pyridoxal; Pyridoxal 5'-phosphate; Pyridoxamine; Pyridoxamine 5'-phosphate; Pyridoxine; Pyridoxine 5'-phosphate; Water

## References
PMID 17344055, PMID 23734155, PMID 20110903, PMID 10617197, PMID 27862469, PMID 14593172, PMID 10718197, PMID 11130712, PMID 12244454, PMID 11910005, PMID 9734815

Pathway: Vitamin B6 Metabolism (SMP0063472, PW064434)